# CRISPR-associated protein Cmr4
KEGG ortholog K09000
Symbol: cmr4

[Functional classification]
  KEGG Orthology (KO) > Brite Hierarchies > Protein families: signaling and cellular processes > Prokaryotic defense system
  Prokaryotic defense system > CRISPR-Cas system > Type III CRISPR-Cas system > Subtype III-B factors

[Genes in model organisms]
  Synechocystis sp. PCC 6803: sll7087

[Cross-references]
  COG: COG1336
